Gluconeogenesis in Mesomycoplasma hyopneumoniae (Mycoplasma hyopneumoniae)

Class: Carbohydrate biosynthesis

Member: Triosephosphate isomerase, gene tpiA, UniProt P0C0J5, EC 5.3.1.1
  D-glyceraldehyde 3-phosphate = dihydroxyacetone phosphate [RHEA:18585]
  Location: Cytoplasm
  Function: Involved in the gluconeogenesis. Catalyzes stereospecifically the conversion of dihydroxyacetone phosphate (DHAP) to D-glyceraldehyde-3-phosphate (G3P).
  Evidence for the pathway: by sequence model
